# FGF family
Organism: Homo sapiens
Source: ICELLNET, subfamily

Members (30):
BGN, FGF1, FGF10, FGF16, FGF17, FGF18, FGF19, FGF2, FGF20, FGF21, FGF22, FGF23, FGF3, FGF4, FGF5, FGF6, FGF7, FGF8, FGF9, FGFR1, FGFR2, FGFR3, FGFR4, FGFRL1, HGF, IL1RAPL2, NCAM1, NRP1, SDC2, TGFBR3